One subsystem of iECIAI39_1322, a genome-scale metabolic model of Escherichia coli IAI39: 7 reactions.

Boundary reactions, cytosol, leaves the system: P-Cresol; 5'-deoxyribose; Aminoacetaldehyde; S-Adenosyl-4-methylthio-2-oxobutanoate; (2R,4S)-2-methyl-2,3,3,4-tetrahydroxytetrahydrofuran; Oxamate.
Boundary reactions, periplasm, leaves the system: 2 3 2'3' Tetrakis beta hydroxymyristoyl D glucosaminyl 1 6 beta D glucosamine 1 4' bisphosphate.

Subsystem: Intracellular demand